MYD88: innate immunity interactions
Curated in InnateDB. Organism: Homo sapiens.

- IRF4 physically associates with MYD88 (physical association). coimmunoprecipitation, epithelial cell, embryonic kidney cell line, PMID 16236719
- IRF4 physically associates with MYD88 (physical association). fluorescent resonance energy transfer, epithelial cell, embryonic kidney cell line, PMID 16236719
- IRF4 physically associates with MYD88 (physical association). unspecified method, epithelial cell, embryonic kidney cell line, PMID 16236719
- IRF5 physically associates with MYD88 (physical association). unspecified method, epithelial cell, embryonic kidney cell line, PMID 16236719
- MYD88 physically associates with IL1R1 (physical association; IL1R1 DNA). anti tag coimmunoprecipitation, epithelial cell, embryonic kidney cell line, PMID 15905496
- MYD88 physically associates with IRAK4 (physical association). anti tag coimmunoprecipitation, epithelial cell, embryonic kidney cell line, PMID 15905496
- MYD88 physically associates with SIAH1 (physical association). coimmunoprecipitation, epithelial cell, embryonic kidney cell line, PMID 21988832
- MYD88 physically associates with SMAD3 (physical association). coimmunoprecipitation, epithelial cell, embryonic kidney cell line, PMID 21988832
- MYD88 physically associates with SPOP (physical association). coimmunoprecipitation, epithelial cell, embryonic kidney cell line, PMID 21988832
- MYD88 physically associates with SPOP (physical association). pull down, epithelial cell, embryonic kidney cell line, PMID 21988832
- MYD88 physically associates with TXN (physical association). coimmunoprecipitation, epithelial cell, embryonic kidney cell line, PMID 21988832
- MYD88 physically associates with TXN (physical association). pull down, epithelial cell, embryonic kidney cell line, PMID 21988832
- MYD88 physically associates with USP7 (physical association). coimmunoprecipitation, epithelial cell, embryonic kidney cell line, PMID 21988832
- PCK2 physically associates with SMAD3 (physical association). coimmunoprecipitation, epithelial cell, embryonic kidney cell line, PMID 21988832
- TICAM2 (TRAM) physically associates with MYD88 (physical association). coimmunoprecipitation, epithelial cell, embryonic kidney cell line, PMID 22685567
- TICAM2 (TRAM) physically associates with MYD88 (physical association). pull down, PMID 22685567
- TIRAP (MAL) physically associates with MYD88 (physical association). pull down, PMID 22673208
- TLR1 physically associates with MYD88 (physical association). pull down, PMID 22673208
- TLR2 physically associates with MYD88 (physical association). coimmunoprecipitation, epithelial cell, embryonic kidney cell line, PMID 22673208
- TLR2 physically associates with MYD88 (physical association). pull down, PMID 22673208